Type: protein
Organism: Homo sapiens

Curated causal relations that act on it:
PPP2CA (Serine/threonine-protein phosphatase 2A catalytic subunit alpha isoform) up-regulates [this protein] by dephosphorylation.
  Evidence (PMID 15467457; Homo sapiens): Pocket protein family consists of the retinoblastoma tumor suppressor protein (prb) and the functionally and structurally related proteins p107 and p130./dephosphorylation of p130 and p107 in cell extracts is inhibited by concentrations of okadaic acid known to inhibit pp2a, but not pp1. Finally, the pp2a catalytic subunit pp2a/c) specifically interacts with both p130 and p107 / the cell cycle repressor activity of pocket proteins is inactivated by cdk mediated phosphorylation.

FOXO (protein family: FOXO6, FOXO3, FOXO4, FOXO1) up-regulates the quantity of [this protein] by transcriptional regulation.
  Evidence (PMID 11884591; Homo sapiens, NIH-3T3 cell): Here we show that the Forkheads AFX (FOXO4) and FKHR-L1 (FOXO3a) also directly control transcription of the retinoblastoma-like p130 protein and cause upregulation of p130 protein expression.

FOXO3 (Forkhead box protein O3) up-regulates the quantity of [this protein] by transcriptional regulation.
  Evidence (PMID 11884591; Homo sapiens, NIH-3T3 cell): Here we show that the Forkheads AFX (FOXO4) and FKHR-L1 (FOXO3a) also directly control transcription of the retinoblastoma-like p130 protein and cause upregulation of p130 protein expression.

CDK2 (Cyclin-dependent kinase 2) down-regulates [this protein] by phosphorylation at Ser1112 (LLEDGSEsPAKRICP).
  Evidence (PMID 11157749; Homo sapiens, U2-OS cell): When expressed in u2os cells, the phosphorylation-deficient mutant p130(delta)(cdk4), in which the cdk4 specific sites were mutated to alanine residues, imposed a more sustained g1 arrest than a constitutively active prb(delta)(cdk), known to repress all cellular e2f activity
  Evidence (PMID 12006580; Homo sapiens): When expressed in u2os cells, the phosphorylation-deficient mutant p130(delta)(cdk4), in which the cdk4 specific sites were mutated to alanine residues, imposed a more sustained g1 arrest than a constitutively active prb(delta)(cdk), known to repress all cellular e2f activity

SCF-SKP2 (complex: SKP1, SKP2, CUL1) destabilizes [this protein] by polyubiquitination; target modified by phosphorylation:Ser672.
  Evidence (PMID 12435635; Homo sapiens, U2-OS cell): The activity of the ubiquitin ligase complex Skp1-Cul1/Cdc53-F-box protein Skp2 (SCF(Skp2)) and the proteasome were necessary for p130 degradation. In vitro, recombinant Skp2 was able to bind hyperphosphorylated but not dephosphorylated p130. Furthermore, in vitro polyubiquitination of p130 by SCF(Skp2) was specifically dependent on phosphorylation of p130 on Serine 672.

TWIST1 (Twist-related protein 1) represses the expression of [this protein] by transcriptional regulation (indirect).
  Evidence (PMID 19051271; Homo sapiens, HGC-27 cell): we performed microarray analysis to compare the gene expression profiles in HGC-27 cells, with or without small interfering RNA (siRNA)-mediated depletion of TWIST. Our results showed that NF1, RAP1A, SRPX, [this protein], PFDN4, ILK, F2R, ERBB3, and MYB were up-regulated, whereas AKR1C2, FOS, GDF15, NR2F1, ATM, and CTPS were down-regulated after TWIST depletion

TWIST2 (Twist-related protein 2) represses the expression of [this protein] by transcriptional regulation (indirect).
  Evidence (PMID 19051271; Homo sapiens, HGC-27 cell): we performed microarray analysis to compare the gene expression profiles in HGC-27 cells, with or without small interfering RNA (siRNA)-mediated depletion of TWIST. Our results showed that NF1, RAP1A, SRPX, [this protein], PFDN4, ILK, F2R, ERBB3, and MYB were up-regulated, whereas AKR1C2, FOS, GDF15, NR2F1, ATM, and CTPS were down-regulated after TWIST depletion

CDK2 (Cyclin-dependent kinase 2) acts, with unknown effect, on [this protein] by phosphorylation at Thr694 (DSPSDGGtPGRMPPQ), Thr417 (KENSPCVtPVSTATH), Ser1044 (YPFVRTGsPRRIQLS), Thr1097 (SMIRTGEtPTKKRGI), Ser639 (DEICIAGsPLTPRRV), Thr642 (CIAGSPLtPRRVTEV), Ser1080 (IFYYFSNsPSKRLRE), Ser662 (GLGRSITsPTTLYDR), Ser413 (VRYIKENsPCVTPVS), Ser688 (RLFVENDsPSDGGTP), Ser952 (DSRSHQNsPTELNKD), Ser1068 (HKNETMLsPREKIFY).
  Evidence (PMID 11157749; Homo sapiens): We now identify 22 in vivo phosphorylation sites of p130, targeted by diverse kinases, and present evidence for three cyclin-dependent kinase 4(6) [cdk4(6)] specific phosphorylations, which appear critical for controlling the growth-restraining activity of p130.
  Evidence (PMID 11157749; Homo sapiens): We now identify 22 in vivo phosphorylation sites of p130, targeted by diverse kinases, and present evidence for three cyclin-dependent kinase 4(6) [cdk4(6)] specific phosphorylations, which appear critical for controlling the growth-restraining activity of p130. site-directed mutagenesis of s1044 to an alanine resulted in the specific loss of d5 when this mutant was ectopically expressed in t98g cells and labelled by [32p]orthophosphate (figure 4b), proving that phosphorylation of s1044 gave rise to the tryptic phosphopeptide d5: tgspr.

CDK6 (Cyclin-dependent kinase 6) acts, with unknown effect, on [this protein] by phosphorylation at Ser1035 (NMDAPPLsPYPFVRT), Ser672 (TLYDRYSsPPASTTR), Thr401 (SKALRIStPLTGVRY).
  Evidence (PMID 11157749; Homo sapiens, U2-OS cell): We now identify 22 in vivo phosphorylation sites of p130, targeted by diverse kinases, and present evidence for three cyclin-dependent kinase 4(6) [cdk4(6)] specific phosphorylations, which appear critical for controlling the growth-restraining activity of p130. all three residues selectively targeted by cdk4(6), t401 (n-terminus), s672 (spacer region) and s1035 (c-terminus)

Regulated entity: RBL2
Identifier: Q08999
Protein name: Retinoblastoma-like protein 2